Organism: Plasmodium falciparum 3D7
Source: Malaria Parasite Metabolic Pathways (MPMP)

Roles in the map and the genes that fill them:
- 1-acylGlycerol-3-phosphate O-acyltransferase: PF3D7_1444300 (1-acyl-sn-glycerol-3-phosphate acyltransferase, putative)
- 3-oxoacyl:ACP synthase III: PF3D7_0211400 (beta-ketoacyl-ACP synthase III oxoacyl-ACP synthase FABH)
- 3-oxoacyl-[acyl-carrier-protein] reductase: PF3D7_0922900
- Acetyl-CoA Carboxylase: PF3D7_1026900 (biotin-protein ligase 1)
- Acyl carrier protein: PF3D7_0208500 (acyl carrier protein)
- Acyl-ACP desaturase: PF3D7_0511200 (stearoyl-CoA desaturase)
- Acyl-coa-binding protein: PF3D7_0810000 (acyl-CoA binding protein, putative)
- Acyl-coa-binding protein: PF3D7_1001100 (acyl-CoA binding protein, isoform 1, ACBP1)
- Acyl-coa-binding protein: PF3D7_1001200 (acyl-CoA binding protein, isoform 2, ACBP2)
- Acyl-coa-binding protein: PF3D7_1119000 (acyl-CoA-binding protein, putative)
- Acyl-coa-binding protein: PF3D7_1477800 (acyl-CoA binding protein)
- b-hydroxyacyl-ACP dehydratase: PF3D7_1323000 (beta-hydroxyacyl-ACP dehydratase)
- biotin-protein ligase 2: PF3D7_1460000
- biotin-protein ligase 2: PF3D7_1469600 (acetyl-coa carboxylase)
- b-ketoacyl-ACP synthase I: PF3D7_0626300 (3-oxoacyl-acyl-carrier protein synthase I/II)
- b-ketoacyl-ACP synthase II: PF3D7_0626300 (3-oxoacyl-acyl-carrier protein synthase I/II)
- Carbonic anhydrase: PF3D7_1140000 (carbonic anhydrase)
- Cytochrome b5: PF3D7_1232300 (cytochrome b5, putative)
- Cytochrome-b5 reductase: PF3D7_1367500 (NADH-cytochrome b5 reductase, putative)
- Enoyl-ACP reductase: PF3D7_0615100 (enoyl-acyl carrier reductase)
- fatty acid elongation protein, GNS1/SUR4 family: PF3D7_0109300 (fatty acid elongation protein)
- Glycerol-3-phosphate dehydrogenase: PF3D7_1114800 (glycerol-3-phosphate dehydrogenase, putative)
- glycerol-3-phosphate dehydrogenase [NAD+], putative: PF3D7_1216200
- Glycerol-3-phosphate O-acyltransferase: PF3D7_1212500 (glycerol-3-phosphate 1-O-acyltransferase)
- Glycerol-3-phosphate O-acyltransferase: PF3D7_1318200 (glycerol-3-phosphate 1-O-acyltransferase, putative)
- long chain fatty acid elongation enzyme, putative: PF3D7_0920000 (elongation of fatty acids protein, putative)
- long chain polyunsaturated fatty acid elongation enzyme, putative: PF3D7_0605900 (elongation of fatty acids protein, putative)
- Long-chain-fatty-acid-CoA ligase: PF3D7_0215000 (acyl-CoA synthetase); PF3D7_0215300 (acyl-CoA synthetase); PF3D7_0301000 (acyl-CoA synthetase); PF3D7_0401900 (acyl-CoA synthetase); PF3D7_0525100 (acyl-CoA synthetase); PF3D7_0619500 (acyl-CoA synthetase); PF3D7_0731600 (acyl-CoA synthetase); PF3D7_1238800 (acyl-CoA synthetase); PF3D7_1253400 (acyl-CoA synthetase); PF3D7_1372400 (acyl-CoA synthetase); PF3D7_1479000 (acyl-CoA synthetase)
- Long-chain-fatty-acid-CoA ligase: PF3D7_1477900 (acyl-CoA synthetase, pseudogene)
- malonyl CoA-acyl carrier protein transacylase precursor: PF3D7_1312000
- Triose phosphate translocator: PF3D7_0508300 (triose phosphate transporter, TPT)

This is the pathway Fatty acid synthesis in the apicoplast

Category: Biochemistry > Lipid metabolism; Physiology > Apicoplast functions
